superpathway of L-isoleucine biosynthesis I (MetaCyc pathway)

15 reactions in ModelSEED biochemistry, ordered through shared intermediates.

1. 2-Oxoglutarate + L-Aspartate <=> L-Glutamate + Oxaloacetate
  L-Aspartate:2-oxoglutarate aminotransferase, rxn00260; EC 2.6.1.1; dG'0 1.1 +/- 0.1 kcal/mol (openTECR)
2. 2-Oxoglutarate + L-Isoleucine <=> L-Glutamate + 3MOP
  L-Isoleucine:2-oxoglutarate aminotransferase, rxn01575; EC 2.6.1.42
3. ATP + L-Aspartate <=> ADP + 4-Phospho-L-aspartate
  ATP:L-aspartate 4-phosphotransferase, rxn00337; EC 2.7.2.4; dG'0 4.6 +/- 0.0 kcal/mol (openTECR)
4. NADP + Phosphate + L-Aspartate4-semialdehyde <=> NADPH + H+ + 4-Phospho-L-aspartate
  L-Aspartate-4-semialdehyde:NADP+ oxidoreductase (phosphorylating), rxn01643; EC 1.2.1.11; dG'0 -2.1 +/- 1.0 kcal/mol (openTECR)
5. ATP + L-Homoserine <=> ADP + H+ + O-Phospho-L-homoserine
  ATP:L-homoserine O-phosphotransferase, rxn01300; EC 2.7.1.39
6. H2O + O-Phospho-L-homoserine => Phosphate + L-Threonine
  O-phospho-L-homoserine phosphate-lyase (adding water;L-threonine-forming), rxn01069; EC 4.2.3.1, 4.2.99.2; dG'0 -6.9 +/- 0.7 kcal/mol (eQuilibrator)
7. L-Threonine <=> H2O + 2-Aminobut-2-enoate
  unnamed reaction, rxn45899
8. 2-Aminobut-2-enoate => 2-iminobutanoate
  unnamed reaction, rxn47659
9. NAD + L-Homoserine <=> NADH + H+ + L-Aspartate4-semialdehyde
  L-Homoserine:NAD+ oxidoreductase, rxn01301; EC 1.1.1.3; dG'0 2.8 +/- 0.0 kcal/mol (openTECR)
10. NADP + L-Homoserine <=> NADPH + H+ + L-Aspartate4-semialdehyde
  L-homoserine:NADP+ oxidoreductase, rxn01302; EC 1.1.1.3; dG'0 3.6 +/- 1.1 kcal/mol (openTECR)
11. Pyruvate + H+ + 2-Oxobutyrate => CO2 + 2-Aceto-2-hydroxybutanoate
  pyruvate:2-oxobutanoate acetaldehydetransferase (decarboxylating), rxn08043; EC 2.2.1.6; dG'0 -10.6 +/- 1.2 kcal/mol (Group contribution)
12. NADPH + H+ + 2-Aceto-2-hydroxybutanoate <=> NADP + 2,3-Dihydroxy-3-methylvalerate
  ketol-acid reductoisomerase (2-Acetolactate), rxn08764; EC 1.1.1.86; dG'0 -6.4 +/- 0.3 kcal/mol (eQuilibrator)
13. 2,3-Dihydroxy-3-methylvalerate => H2O + 3MOP
  (R)-2,3-Dihydroxy-3-methylpentanoate hydro-lyase, rxn03437; EC 4.2.1.9; dG'0 -6.8 +/- 0.4 kcal/mol (eQuilibrator)
14. L-Homoserine + NAD-P-OR-NOP <=> H+ + L-Aspartate4-semialdehyde + NADH-P-OR-NOP
  homoserine dehydrogenase, rxn19904; EC 1.1.1.3
15. NH3 + 2-Oxobutyrate => H2O + 2-iminobutanoate
  unnamed reaction, rxn43798; EC 3.5.99.10

Classes: L-isoleucine Biosynthesis; Proteinogenic Amino Acid Biosynthesis; Amino Acid Biosynthesis

Contains: L-aspartate biosynthesis; L-aspartate degradation I; L-homoserine biosynthesis; L-isoleucine biosynthesis I (from threonine); L-threonine biosynthesis; superpathway of L-threonine biosynthesis